Equation: N(6)-octanoyl-L-lysyl-[glycine-cleavage complex H protein] + L-lysyl-[lipoyl-carrier protein] = N(6)-octanoyl-L-lysyl-[lipoyl-carrier protein] + L-lysyl-[glycine-cleavage complex H protein]
Left side:
- N(6)-octanoyl-L-lysyl-[glycine-cleavage complex H protein]: GENERIC:10504; reactive part N(6)-octanoyl-L-lysine residue (CHEBI:78809)
- L-lysyl-[lipoyl-carrier protein]: GENERIC:10500; reactive part L-lysine residue (CHEBI:29969)
Right side:
- N(6)-octanoyl-L-lysyl-[lipoyl-carrier protein]: GENERIC:10503; reactive part N(6)-octanoyl-L-lysine residue (CHEBI:78809)
- L-lysyl-[glycine-cleavage complex H protein]: GENERIC:10501; reactive part L-lysine residue (CHEBI:29969)
Reaction SMILES (left to right): *N[C@@H](CCCCNC(=O)CCCCCCC)C(*)=O.*N[C@@H](CCCC[NH3+])C(*)=O>>*N[C@@H](CCCCNC(=O)CCCCCCC)C(*)=O.*N[C@@H](CCCC[NH3+])C(*)=O
Status: approved, chemically balanced.

Enzymes curated in Swiss-Prot (16 proteins, 16 organisms):
- Bacillus subtilis (strain 168): lipL (P39648; experimental; PMID:21338421)
- Anoxybacillus flavithermus (strain DSM 21510 / WK1): lipL (B7GML0; by sequence model)
- Bacillus anthracis: lipL (Q81JR5; by sequence model)
- Bacillus cereus (strain ATCC 14579 / DSM 31 / CCUG 7414 / JCM 2152 / NBRC 15305 / NCIMB 9373 / NCTC 2599 / NRRL B-3711): lipL (Q814N9; by sequence model)
- Bacillus velezensis (strain DSM 23117 / BGSC 10A6 / LMG 26770 / FZB42) (Bacillus amyloliquefaciens subsp. plantarum): lipL (A7Z9Y5; by sequence model)
- Brevibacillus brevis (strain 47 / JCM 6285 / NBRC 100599): lipL (C0ZF00; by sequence model)
- Exiguobacterium artemiae (strain DSM 17290 / CCUG 55495 / CIP 109462 / JCM 13490 / 255-15) (Exiguobacterium sibiricum): lipL (B1YHU0; by sequence model)
- Exiguobacterium sp. (strain ATCC BAA-1283 / AT1b): lipL (C4KZ14; by sequence model)
- Geobacillus kaustophilus (strain HTA426): lipL (Q5KUD7; by sequence model)
- Halalkalibacterium halodurans (strain ATCC BAA-125 / DSM 18197 / FERM 7344 / JCM 9153 / C-125) (Bacillus halodurans): lipL (Q9K6A7; by sequence model)
- Kyrpidia tusciae (strain DSM 2912 / NBRC 15312 / T2) (Bacillus tusciae): lipL (D5WVB5; by sequence model)
- Lysinibacillus sphaericus (strain C3-41): lipL (B1I022; by sequence model)
- Macrococcoides caseolyticum (strain JCSC5402) (Macrococcus caseolyticus): lipL (B9E8M1; by sequence model)
- Oceanobacillus iheyensis (strain DSM 14371 / CIP 107618 / JCM 11309 / KCTC 3954 / HTE831): lipL (Q8EM39; by sequence model)
- Staphylococcus aureus (strain NCTC 8325 / PS 47): lipL (Q2G0I9; by sequence model)
- Staphylococcus epidermidis (strain ATCC 35984 / DSM 28319 / BCRC 17069 / CCUG 31568 / BM 3577 / RP62A): lipL (Q5HRF6; by sequence model)

Literature: PMID:21338420, PMID:21338421

Enzyme classification: EC 2.3.1.204, octanoyl-[GcvH]:protein N-octanoyltransferase
Cross-references: MetaCyc RXN-13036
Rhea entry RHEA:20213.
